MNXR112550: R09110

Reaction: Palustric acid = Palustradienal
Not balanced or not checked.
Compounds:
- Palustric acid (MNXM12583; chebi:29660), C20H30O2, charge 0, SMILES CC(C)C1=CC2=C(CC1)[C@@]1(C)CCC[C@@](C)(C(=O)O)[C@@H]1CC2
- Palustradienal (MNXM7620; chebi:81595), C20H30O, charge 0, SMILES CC(C)C1=CC2=C(CC1)[C@@]1(C)CCC[C@@](C)(C=O)[C@@H]1CC2

The same reaction in each source database:
- KEGG R09110: Palustradienal <=> Palustric acid
- ModelSEED rxn15975 (R09110): Palustradienal = NSC 148945
